Pathway figure: CD28 signaling in FOXP3 expression and the effects of belatacept
Paper: Belatacept and regulatory T cells in transplantation: synergistic strategies for immune tolerance and graft survival. Gil-Ran Kim, et al. Clin Transplant Res. 2024 Dec 31;38(4). PMC11732762, F2
Automatic matches of the figure's words to Homo sapiens gene names (unchecked): APC, CD80, CD86, CD28, RELA, MTOR, FOXP3

Caption: CD28 signaling in FOXP3 expression and the effects of belatacept. CD28 costimulatory signaling is essential for the induction and maintenance of FOXP3 by activating the PI3K-AKT-mTOR and RelA/NFκB signaling pathways. RelA binds to the FOXP3 promoter region to induce FOXP3 expression, whereas the PI3K pathway regulates chromatin remodeling to enhance FOXP3 expression. FOXP3 is the key transcription factor in Treg cells, promoting the expression of suppressive functional markers such as CD25, CTLA-4, IL-10, TGF-β, CD39 and CD73, which collectively suppress alloreactive conventional T cells. However, belatacept blocks this CD28 signaling pathway by inhibiting CD28 binding to CD80/86 on APCs, thereby reducing FOXP3 expression. APC, antigen-presenting cell; MHC, major histocompatibility complex; Treg, regulatory T; TCR, T cell receptor; mTOR, mammalian target of rapamycin; CTLA-4, cytotoxic T lymphocyte antigen-4; IL, interleukin; TGF, transforming growth factor. Diagram created with BioRender
